Regulation of cell migration by signaling endosomes
Endosomal signaling and cell migration. Natalia Schiefermeier, et al. Curr Opin Cell Biol. 2011 Oct;23(5):615-620. PMC3188704, F1

Regulation of cell migration by signaling endosomes. Leading edge: Cellular polarization, formation of the cell protrusion, lamellipodia and circular ruffles are controlled by the small GTPases Cdc42 and Rac. They are transported toward the plasma membrane on early endosomes in an Arf6-dependent manner. Activation of Cdc42 and Rac involves endosomal association of their GEFs, αPIX and Tiam1, respectively. Src moves on early endosomes toward focal adhesions. PTPD1 localizes to early, late and recycling endosomes upon EGF receptor endocytosis. Late endosomes carrying p14/MP1 MAPK scaffold complex can target focal adhesion and serve as a signaling platform for MAPK pathway (lower panel). Trailing edge: Focal adhesion disassembly requires integrin endocytosis and acto-myosin contractility. Integrins are endocytosed into early endosomes and are further recycled back to the leading edge to form new adhesions. Acto-myosin contractility is locally regulated by Endo180-carrying early endosomes through Rho-ROCK-MLC pathway and potentially through p14/MP1 late endosomes (lower panel).

Text mining of the figure suggests these Homo sapiens genes: CDC42, RHO, TIAM1, ARF6, EGFR, SRC
